Curated chemical-gene interactions, Comparative Toxicogenomics Database
Organism: Oncorhynchus mykiss

Interactions in context:
- [the compound co-treated with Silybin] inhibits the reaction [Acetaminophen results in increased activity of GPT protein] (PMID 19267363)
- the compound inhibits the reaction [Acetaminophen results in increased activity of GPT protein] (PMID 19267363)

Effects on cell and tissue processes:
- the compound inhibits the reaction [Acetaminophen results in increased L-aspartate:2-oxoglutarate aminotransferase activity], in Serum (PMID 19267363)
- [Silybin co-treated with the compound] inhibits the reaction [Acetaminophen results in increased L-aspartate:2-oxoglutarate aminotransferase activity], in Serum (PMID 19267363)
- the compound inhibits the reaction [Acetaminophen results in increased leukocyte migration involved in inflammatory response], in Liver (PMID 19267363)
- [Silybin co-treated with the compound] inhibits the reaction [Acetaminophen results in increased leukocyte migration involved in inflammatory response], in Liver (PMID 19267363)
- the compound inhibits the reaction [Acetaminophen results in increased lipoprotein biosynthetic process], in Serum (PMID 19267363)
- [Silybin co-treated with the compound] inhibits the reaction [Acetaminophen results in increased lipoprotein biosynthetic process], in Serum (PMID 19267363)
- the compound inhibits the reaction [Acetaminophen results in increased necrotic cell death], in Liver (PMID 19267363)
- [Silybin co-treated with the compound] inhibits the reaction [Acetaminophen results in increased necrotic cell death], in Liver (PMID 19267363)

Compound: Cimetidine (MeSH D002927)
